tRNA modification GTPase MnmE (gene MNME, UniProt Q9ZJG6, HMDBP13543)

Organism: Helicobacter pylori J99
EC: 3.6.-.-
Specific function: Exhibits a very high intrinsic GTPase hydrolysis rate. Involved in the addition of a carboxymethylaminomethyl (cmnm) group at the wobble position (U34) of certain tRNAs, forming tRNA-cmnm(5)s(2)U34.
Domains: MMR_HSR1 (PF01926), TrmE_N (PF10396), MnmE_helical (PF12631)

Associated metabolites
Formyltetrahydrofolate

Gene Ontology
Biological process: tRNA modification
Cellular component: cytoplasm
Molecular function: metal ion binding; GTPase activity; GTP binding

References
PMID 9923682